Organism: Bos taurus
Source: miRTarBase
Content: experimentally tested microRNA to target interactions; genes are those of the organism named

Repressed targets with strong evidence (1):
- DET1 (DET1 partner of COP1 E3 ubiquitin ligase): Flow cytometry, Immunofluorescence, Immunoprecipitation, Luciferase reporter assay, Microarray, QRTPCR, Western blot; PMID 23637592

microRNA: bta-miR-155
